A KEGG ortholog group

Pathways:
Cytokine-cytokine receptor interaction (map04060)

Functional classification:
KEGG Orthology (KO) > Brite Hierarchies > Protein families: signaling and cellular processes > Cytokine receptors
KEGG Orthology (KO) > Brite Hierarchies > Protein families: signaling and cellular processes > CD molecules
Cytokine receptors > Tumor necrosis factor receptors > TNF receptor superfamily
CD molecules > Proteins

The ortholog described above: tumor necrosis factor receptor superfamily member 18
KEGG ortholog K05154
Symbol: TNFRSF18, GITR, CD357

Genes in model organisms:
Homo sapiens (human): TNFRSF18
Mus musculus (house mouse): Tnfrsf18
Rattus norvegicus (rat): Tnfrsf18
Danio rerio (zebrafish): tnfrsf18

Cross-references:
GO: 0005031

References:
Gurney AL et al. Identification of a new member of the tumor necrosis factor family and its receptor, a human ortholog of mouse GITR. Curr Biol 9:215-8 (1999) doi:10.1016/S0960-9822(99)80093-1
